selenomethionine methanethiol-lyase (deaminating)
KEGG reaction R04770

Equation:
L-Selenomethionine + H2O <=> Methaneselenol + Ammonia + 2-Oxobutanoate

Compounds:
- H2O (C00001, H2O)
- Ammonia (C00014, NH3)
- 2-Oxobutanoate (C00109, C4H6O3)
- L-Selenomethionine (C05335, C5H11NO2Se)
- Methaneselenol (C05703, CH4Se)

Substrate-product pairs:
- 2-Oxobutanoate / L-Selenomethionine (RC01209)
- L-Selenomethionine / Methaneselenol (RC01210)

Pathways:
- Selenocompound metabolism (map00450)
- Metabolic pathways (map01100)

Enzymes:
- cystathionine gamma-lyase (EC 4.4.1.1)
- methionine gamma-lyase (EC 4.4.1.11)

Orthologs:
- cystathionine gamma-lyase (CTH, K01758): human CTH; budding yeast CYS3
- methionine-gamma-lyase (K01761): Arabidopsis MGL
